Organism: Homo sapiens
Source: DisGeNet, disease

Members (5):
SEPSECS, TSEN15, TSEN2, TSEN34, TSEN54

Category: Pontocerebellar Hypoplasia Type 2